Organism: Homo sapiens
Type: enzyme
EC: 2.7.4.3, 2.7.4.6
General function: Involved in ATP binding
Specific function: Adenylate kinase involved in maintaining ciliary structure and function (By similarity). Has highest activity toward AMP, and weaker activity toward dAMP, CMP and dCMP.
Domains: ADK (PF00406), Dpy-30; (PF05186)

Reactions
Adenosine triphosphate + Adenosine monophosphate = ADP (experimental data; R00127)
reaction R01547 (experimental data)

Associated metabolites
Adenosine monophosphate; dADP; Deoxyadenosine monophosphate; Adenosine triphosphate; ADP

Pathways
Purine metabolism (map00230)

Gene Ontology
Biological process: cell projection organization
Cellular component: cytosol
Function: binding; catalytic activity; transferase activity; transferase activity, transferring phosphorus-containing groups; kinase activity; nucleobase, nucleoside, nucleotide kinase activity; nucleoside binding; purine nucleoside binding; adenyl nucleotide binding; adenyl ribonucleotide binding; atp binding
Molecular function: ATP binding; cytidylate kinase activity; adenylate kinase activity
Process: metabolic process; nitrogen compound metabolic process; cellular nitrogen compound metabolic process; nucleobase, nucleoside, nucleotide and nucleic acid metabolic process

References
PMID 14702039, PMID 12508121

Protein: Adenylate kinase 7 (gene AK7, UniProt Q96M32, HMDBP00603, locus 14q32.2)